Arabidopsis thaliana: enzymatic reactions outside pathways, EC 2.5

Source: AraCyc

Reactions:
- 2-[(2R,5Z)-2-carboxy-4-methylthiazol-5(2H)-ylidene]ethyl phosphate + 4-amino-2-methyl-5-(diphosphomethyl)pyrimidine + 2 H+ <=> thiamine phosphate + CO2 + diphosphate (EC 2.5.1.3; RXN-12611)
   enzyme: HMP-P kinase, encoded by TH1 (AT1G22940.1); located in chloroplast
   enzyme: AT1G21065.1, encoded by AT1G21065.1
- S-adenosyl-L-methionine + 4-demethylwyosine37 in tRNAPhe <=> S-methyl-5'-thioadenosine + 7-[(3S)-3-amino-3-carboxypropyl]-4-demethylwyosine37 in tRNAPhe + H+ (EC 2.5.1.114; RXN-14518)
   enzyme: AT4G04670.1, encoded by AT4G04670.1; evidence: computational
- 2 (2E,6E)-farnesyl diphosphate + NADPH <=> squalene + 2 diphosphate + NADP+ (EC 2.5.1.21; YEAST-SQUALENE-RXN)
   enzyme: farnesyl-diphosphate farnesyltransferase, encoded by SQS1 (AT4G34640.1); evidence: computational, experimental, PMID 7892265
   enzyme: squalene synthase, encoded by SQS2 (AT4G34650.1)
- (2E,6E)-farnesyl diphosphate + n isopentenyl diphosphate <=> a di-trans, poly-cis-polyisoprenyl diphosphate + n diphosphate (EC 2.5.1.87; RXN-11963)
   enzyme: ditrans,polycis-polyprenyl diphosphate synthase [(2E,6E)-farnesyl diphosphate specific], encoded by AT1G11755.1, AT2G23410.1, AT2G23400.1; evidence: computational
- isopentenyl diphosphate + geranylgeranyl diphosphate <=> geranylfarnesyl diphosphate + diphosphate (EC 2.5.1.81; RXN-8813)
   enzyme: all-trans-geranylfarnesyl diphosphate synthase, encoded by SPS2 (AT1G17050.1); located in chloroplast; evidence: experimental, PMID 15784989
   enzyme: geranylfarnesyl diphosphate synthase, encoded by AT1G36623.1; evidence: computational
   enzyme: all-trans-geranylfarnesyl diphosphate synthase, encoded by SPS1 (AT1G78510.1); located in endoplasmic reticulum; evidence: experimental, PMID 12437513
- 1-chloro-2,4-dinitrobenzene + glutathione <=> H+ + 2,4-dinitrophenyl-S-glutathione + chloride (EC 2.5.1.18; GST-RXN)
   enzyme: glutathione transferase, encoded by AT4G02520.1; evidence: computational, experimental, PMID 8290582
   enzyme: glutathione transferase, encoded by GSTU26 (AT1G17190.1), GSTF9 (AT2G30860.1); evidence: computational, experimental, PMID 16538523
   enzyme: glutathione transferase, encoded by AT2G47730.1; evidence: computational, experimental, PMID 18334669, 9011080
   enzyme: glutathione transferase, encoded by AT2G30870.1, AT1G02930.1, AT2G02930.1; evidence: computational
   enzyme: glutathione transferase, encoded by AT2G29450.1; evidence: computational, experimental, PMID 8624414
   enzyme: glutathione transferase, encoded by ATGSTF1; evidence: experimental, PMID 8375395
   enzyme: glutathione transferase, encoded by AT2G29420.1; evidence: author statement, computational, PMID 16307367
- chlorophyllide b + geranylgeranyl diphosphate + 2 H+ <=> geranylgeranyl chlorophyll b + diphosphate (EC 2.5.1.62; RXN-7673)
   enzyme: chlorophyll synthetase, encoded by G4 (AT3G51820.1); evidence: experimental
- an isoprenoid diphosphate + 4-hydroxybenzoate <=> a 4-hydroxy-3-polyprenylbenzoate + diphosphate (EC 2.5.1.39; RXN-11368)
   enzyme: 4-hydroxybenzoate polyprenyltransferase, encoded by PPT1 (AT4G23660.3); evidence: computational
- 2 (2E,6E)-farnesyl diphosphate => presqualene diphosphate + diphosphate (EC 2.5.1.103; RXN-12263)
   enzyme: AT4G34650.1, encoded by SQS2 (AT4G34650.1); evidence: computational
   enzyme: squalene synthase, encoded by SQS1 (AT4G34640.1); evidence: computational, experimental, PMID 7892265. Note: Cell-free extracts of E.coli expressing recombinant At-SQS1 efficiently convert farnesyl diphosphate into squalene in the presence of NADPH and Mg2+. The same extract, in the absence of NADPH and the presence of Mn2+, formed dehydroxysqualene as a secondary product [PMID 7892265]. This enzyme has not been purified.
   enzyme: AT4G34640.1, encoded by SQS1 (AT4G34640.1); evidence: computational
   enzyme: squalene synthase, encoded by SQS2 (AT4G34650.1); evidence: computational, experimental, PMID 9363754
- spermidine + an [eIF5A-precursor]-lysine <=> an [eIF5A-precursor]-deoxyhypusine + propane-1,3-diamine + H+ (EC 2.5.1.46; 2.5.1.46-RXN)
   enzyme: deoxyhypusine synthase, encoded by AT5G05920.1; evidence: computational
- an all-trans-polyisoprenyl diphosphate + 2-carboxy-1,4-naphthoquinol + H+ <=> a demethylmenaquinol + diphosphate + CO2 (EC 2.5.1.74; RXN-11047)
   enzyme: 1,4-dihydroxy-2-naphthoate polyprenyltransferase, encoded by ABC4 (AT1G60600.2); evidence: computational
- L-cysteine + O-succinyl-L-homoserine <=> H+ + succinate + L-cystathionine (EC 2.5.1.48; O-SUCCHOMOSERLYASE-RXN)
   enzyme: cystathionine γ-synthase, encoded by AT3G01120.1, AT1G33320.1; evidence: computational
- S-adenosyl 3-(methylthio)propylamine + spermidine <=> S-methyl-5'-thioadenosine + thermospermine + H+ (EC 2.5.1.79; RXN-11190)
   enzyme: thermospermine synthase, encoded by ACL5 (AT5G19530.1); evidence: computational
- a poly-cis-polyprenyldiphosphate + isopentenyl diphosphate <=> a poly-cis-polyprenyldiphosphate + diphosphate (EC 2.5.1.20; 2.5.1.20-RXN)
   enzyme: rubber cis-polyprenylcistransferase, encoded by AT5G60500.1, AT5G60510.1, AT2G17570.1; evidence: computational
- 2-(2-carboxy-4-methylthiazol-5-yl)ethyl phosphate + 4-amino-2-methyl-5-(diphosphomethyl)pyrimidine + 2 H+ <=> thiamine phosphate + CO2 + diphosphate (EC 2.5.1.3; RXN-12610)
   enzyme: HMP-P kinase, encoded by TH1 (AT1G22940.1); located in chloroplast
   enzyme: AT1G21065.1, encoded by AT1G21065.1
- 2 2-cis,6-trans,10-trans-geranylgeranyl diphosphate <=> 15-cis-phytoene + 2 diphosphate (EC 2.5.1.32; RXN-13323)
   enzyme: phytoene synthase, encoded by PSY (AT5G17230.3); evidence: computational
